Ethanol
Schmidtea mediterranea, Comparative Toxicogenomics Database, MeSH D000431

Effects on cell and tissue processes:
- [Ethanol results in decreased neural tissue regeneration] which results in decreased brain morphogenesis, in Head, Brain, Ganglia (PMID 34791476)
